PLEKHG6
Type: protein
Organism: Homo sapiens
Identifier: Q3KR16
Protein name: Pleckstrin homology domain-containing family G member 6

Curated causal relations that act on it:
- AURKB (Aurora kinase B) up-regulates PLEKHG6 by phosphorylation at Thr544 (SPSTRPStPSLEGSQ).
  Evidence (PMID 24482237; Homo sapiens): In this study we report that aurora b-mediated phosphorylation of myogef at thr-544 creates a docking site for plk1, leading to the localization and activation of myogef at the central spindle.
- PLK1 (Serine/threonine-protein kinase PLK1) up-regulates PLEKHG6 by phosphorylation at Thr574 (HLVVTEDtDEDAPLV).
  Evidence (PMID 18694934; Homo sapiens, HeLa cell): We reported previously that a guanine nucleotide exchange factor, myogef, localizes to the central spindle, activates rhoa, and is required for cytokinesis. In this study, we have found that plk1 (polo-like kinase 1) can phosphorylate myogef, thereby recruiting myogef to the central spindle as well as enhancing myogef activity toward rhoa. The in vitro kinase assay shows that plk1 can phosphorylate myogef on threonine 574.